L-histidine biosynthesis in Methanosarcina barkeri (strain Fusaro / DSM 804)

Class: Amino-acid biosynthesis

Sub-pathway: L-histidine from 5-phospho-alpha-D-ribose 1-diphosphate
Step 1 of 9: ATP phosphoribosyltransferase, gene hisG (Mbar_A1312), UniProt Q46CW7, EC 2.4.2.17
  1-(5-phospho-beta-D-ribosyl)-ATP + diphosphate = 5-phospho-alpha-D-ribose 1-diphosphate + ATP [RHEA:18473]
  Cofactors: Mg(2+)
  Regulation: Feedback inhibited by histidine.
  Location: Cytoplasm
  Evidence for the pathway: by sequence model
Step 2 of 9: Phosphoribosyl-ATP pyrophosphatase, gene hisE (Mbar_A2166), UniProt Q46AJ8, EC 3.6.1.31
  1-(5-phospho-beta-D-ribosyl)-ATP + H2O = 1-(5-phospho-beta-D-ribosyl)-5'-AMP + diphosphate + H(+) [RHEA:22828]
  Location: Cytoplasm
  Evidence for the pathway: by sequence model
Step 3 of 9: Phosphoribosyl-AMP cyclohydrolase, gene hisI (Mbar_A3654), UniProt Q465C4, EC 3.5.4.19
  1-(5-phospho-beta-D-ribosyl)-5'-AMP + H2O = 1-(5-phospho-beta-D-ribosyl)-5-[(5-phospho-beta-D-ribosylamino)methylideneamino]imidazole-4-carboxamide [RHEA:20049]
  Cofactors: Mg(2+), Zn(2+)
  Location: Cytoplasm
  Function: Catalyzes the hydrolysis of the adenine ring of phosphoribosyl-AMP.
  Evidence for the pathway: by sequence model
Step 4 of 9: 1-(5-phosphoribosyl)-5-[(5-phosphoribosylamino)methylideneamino] imidazole-4-carboxamide isomerase, gene hisA (Mbar_A1311), UniProt Q46CW8, EC 5.3.1.16
  1-(5-phospho-beta-D-ribosyl)-5-[(5-phospho-beta-D-ribosylamino)methylideneamino]imidazole-4-carboxamide = 5-[(5-phospho-1-deoxy-D-ribulos-1-ylimino)methylamino]-1-(5-phospho-beta-D-ribosyl)imidazole-4-carboxamide [RHEA:15469]
  Location: Cytoplasm
  Evidence for the pathway: by sequence model
Step 5 of 9: Imidazole glycerol phosphate synthase subunit HisF, gene hisF (Mbar_A1514), UniProt Q46CC5, EC 4.3.2.10
  5-[(5-phospho-1-deoxy-D-ribulos-1-ylimino)methylamino]-1-(5-phospho-beta-D-ribosyl)imidazole-4-carboxamide + L-glutamine = D-erythro-1-(imidazol-4-yl)glycerol 3-phosphate + 5-amino-1-(5-phospho-beta-D-ribosyl)imidazole-4-carboxamide + L-glutamate + H(+) [RHEA:24793]
  Location: Cytoplasm
  Evidence for the pathway: by sequence model
Step 5 of 9: Imidazole glycerol phosphate synthase subunit HisH, gene hisH (Mbar_A3476), UniProt Q465U3, EC 4.3.2.10, 3.5.1.2
  5-[(5-phospho-1-deoxy-D-ribulos-1-ylimino)methylamino]-1-(5-phospho-beta-D-ribosyl)imidazole-4-carboxamide + L-glutamine = D-erythro-1-(imidazol-4-yl)glycerol 3-phosphate + 5-amino-1-(5-phospho-beta-D-ribosyl)imidazole-4-carboxamide + L-glutamate + H(+) [RHEA:24793]
  L-glutamine + H2O = L-glutamate + NH4(+) [RHEA:15889]
  Location: Cytoplasm
  Function: IGPS catalyzes the conversion of PRFAR and glutamine to IGP, AICAR and glutamate. The HisH subunit catalyzes the hydrolysis of glutamine to glutamate and ammonia as part of the synthesis of IGP and AICAR. The resulting ammonia molecule is channeled to the active site of HisF.
  Evidence for the pathway: by sequence model
Step 6 of 9: Imidazoleglycerol-phosphate dehydratase, gene hisB (Mbar_A1310), UniProt Q46CW9, EC 4.2.1.19
  D-erythro-1-(imidazol-4-yl)glycerol 3-phosphate = 3-(imidazol-4-yl)-2-oxopropyl phosphate + H2O [RHEA:11040]
  Location: Cytoplasm
  Evidence for the pathway: by sequence model
Step 7 of 9: Histidinol-phosphate aminotransferase, gene hisC (Mbar_A0872), UniProt Q46E46, EC 2.6.1.9
  L-histidinol phosphate + 2-oxoglutarate = 3-(imidazol-4-yl)-2-oxopropyl phosphate + L-glutamate [RHEA:23744]
  Cofactors: pyridoxal 5'-phosphate
  Evidence for the pathway: by sequence model
Step 9 of 9: Histidinol dehydrogenase, gene hisD (Mbar_A3507), UniProt Q465R4, EC 1.1.1.23
  L-histidinol + 2 NAD(+) + H2O = L-histidine + 2 NADH + 3 H(+) [RHEA:20641]
  Cofactors: Zn(2+)
  Evidence for the pathway: by sequence model
